Caption: Evolutionary and metabolic models of HCT function. A, Evolutionary model for the conservation of the HCT/CYP98 pair in embryophytes. Gray branches represent organismal evolution of species. Green and cyan branches represent HCT (this study) and CYP98 () gene evolutions, respectively. CYP98 encodes p-coumaroyl 3′hydroxylase (C3′H). B, Metabolic model of P. patens phenylpropanoid pathway. HCT plays a pivotal role in controlling the formation and deconjugation of shikimate esters, the evolutionarily conserved intermediates for phenolic ring functionalization by C3′H enzyme. Shikimate partly derives from the pentose phosphate pathway and is a precursor of l-phenylalanine, potentially establishing a regulatory control of photosynthetic carbon allocation to the phenylpropanoid pathway through two critical steps. The occurrence of a CSE/4CL alternative route toward caffeoyl-CoA in P. patens remains an open question. E4P, D-erythrose 4-phosphate; PEP, phosphoenolpyruvate.
Paper: Function of the HYDROXYCINNAMOYL-CoA:SHIKIMATE HYDROXYCINNAMOYL TRANSFERASE is evolutionarily conserved in embryophytes. Lucie Kriegshauser, et al. Plant Cell. 2021 May;33(5):1472-1491. PMC8254490, F7
Pathway figure: Function of the HYDROXYCINNAMOYL-CoA:SHIKIMATE HYDROXYCINNAMOYL TRANSFERASE is evolutionarily conserved in embryophytes
